Network: VC to DNA adducts
KEGG network element N01385, Homo sapiens
Type: Env factor

[Definition]
VC -- CYP2E1 -> CEO == DNA

[Steps]
(1) VC (Vinyl chloride) is converted or moved to CEO (Chloroethylene oxide) by CYP2E1.
(2) CEO forms a complex with DNA.

[Perturbants]
- C06793 (VC)  Vinyl chloride

[Metabolites]
- Chloroethylene oxide (C20303)
- DNA (C00039)

[Genes]
- CYP2E1; cytochrome P450 family 2 subfamily E member 1 (GeneID 1571)

[Network maps]
- DNA adduct formation (cancer) (nt06250)

[Pathways]
- Chemical carcinogenesis - DNA adducts (hsa05204)

[Diseases]
- Hepatic angiosarcoma (H01557)

[References]
- Swenberg JA et al. Endogenous versus exogenous DNA adducts: their role in carcinogenesis, epidemiology, and risk assessment. Toxicol Sci 120 Suppl 1:S130-45 (2011) doi:10.1093/toxsci/kfq371
- Bolt HM. Vinyl chloride-a classical industrial toxicant of new interest. Crit Rev Toxicol 35:307-23 (2005) doi:10.1080/10408440490915975
